1F-beta-D-Fructosylsucrose (cpd02298) in ModelSEED biochemistry

formula C18H32O16, charge 0, mass 504.0; SMILES OC[C@H]1O[C@@](CO)(OC[C@@]2(O[C@H]3O[C@H](CO)[C@@H](O)[C@H](O)[C@H]3O)O[C@H](CO)[C@@H](O)[C@@H]2O)[C@@H](O)[C@@H]1O; InChIKey VAWYEUIPHLMNNF-OESPXIITSA-N

Synonyms: 1(F)-beta-D-fructosylsucrose; 1-kestose; 1-kestotriose; 1F-(beta-D-fructofuranosyl)sucrose; O-beta-D-fructofuranosyl-(2->1)-O-beta-D-fructofuranosyl-(2->1)-alpha-D-glucopyranoside; [beta-D-Fru-(2->1)]2-alpha-D-Glup; beta-D-Fru-(2->1)-beta-D-Fru-(2->1)-alpha-D-Glup; beta-D-Fructofuranosyl-(2->1)-beta-D-fructofuranosyl alpha-D-glucopyranoside

KEGG C03661; MetaCyc 1-KESTOTRIOSE; ChEBI 16885

Formed in:
- 2 Sucrose <=> D-Glucose + 1F-beta-D-Fructosylsucrose (rxn00012, EC 2.4.1.99)
- 2 Sucrose <=> beta-D-Glucose + 1F-beta-D-Fructosylsucrose (rxn15003, EC 2.4.1.99)
- 2 Sucrose <=> 1F-beta-D-Fructosylsucrose + alpha-D-Glucose (rxn15004, EC 2.4.1.99)
- 1F-beta-D-Fructosylsucrose [outside] <=> 1F-beta-D-Fructosylsucrose [inside] (rxn28566)
- H+ [outside] + 1F-beta-D-Fructosylsucrose [outside] <=> H+ [inside] + 1F-beta-D-Fructosylsucrose [inside] (rxn29535)
- H2O [inside] + ATP [inside] + 1F-beta-D-Fructosylsucrose [outside] => ADP [inside] + Phosphate [inside] + H+ [inside] + 1F-beta-D-Fructosylsucrose [inside] (rxn29739)
- H+ [inside] + 1F-beta-D-Fructosylsucrose [outside] <=> H+ [outside] + 1F-beta-D-Fructosylsucrose [inside] (rxn29826)
Consumed in:
- 2 1F-beta-D-Fructosylsucrose <=> Sucrose + Inulin (rxn23732, EC 2.4.1.100)
- 1F-beta-D-Fructosylsucrose <=> 6G-kestotriose (rxn23734, EC 2.4.1.-)
- Sucrose + 1F-beta-D-Fructosylsucrose <=> beta-D-Glucose + 1,6-kestotetraose (rxn23739, EC 2.4.1.10)
- H2O + 1F-beta-D-Fructosylsucrose => Sucrose + D-Fructose (rxn23749, EC 3.2.1.80)
- H2O + 1F-beta-D-Fructosylsucrose => Sucrose + beta-D-Fructose (rxn37232, EC 3.2.1.80)
- 2 1F-beta-D-Fructosylsucrose <=> Sucrose + 6G-di-beta-D-fructofuranosylsucrose (rxn40700, EC 2.4.1.243)
- Sucrose + 1F-beta-D-Fructosylsucrose <=> D-Glucose + 1,6-kestotetraose (rxn47450)